Organism: Homo sapiens
Source: PhosphoSitePlus regulatory sites

Modified sites with a known effect (1):
- S948 phosphorylation: GSSGAPAsPACSSPP | function: ubiquitination; intracellular localization | process: carcinogenesis, induced; cell growth, induced | note: induces deubiquitination of p21 | PMID 35414784

Protein: USP11 (ubiquitin specific peptidase 11)
Protein type: DEUBIQUITINASE; EC 3.4.19.12; Protease; Ubiquitin conjugating system; Ubiquitin-specific protease
UniProt: P51784
